Organism: Escherichia coli K-12 MG1655
Source: sRNATarBase 3

Repressed targets (1):
- ftsZ, cell division protein FtsZ: mRNA target, target positions -28..2; sRNA positions 22..52

Small RNA: dicF
Regulator gene: ncRNA
